Reaction: diphosphate (MNXM11) + (13R)-9,13-epoxylabd-14-ene (MNXM1364560) = peregrinol diphosphate (MNXM745459)
Mass and charge balanced.
Compounds:
- diphosphate (MNXM11; chebi:33019), HO7P2, charge -3, SMILES [H]OP(=O)([O-])OP(=O)([O-])[O-]
- (13R)-9,13-epoxylabd-14-ene (MNXM1364560; chebi:138233), C20H34O, charge 0, SMILES C=C[C@@]1(C)CC[C@@]2(O1)[C@H](C)CC[C@H]1C(C)(C)CCC[C@@]12C
- peregrinol diphosphate (MNXM745459; chebi:138232), C20H35O8P2, charge -3, SMILES C/C(=C\COP(=O)([O-])OP(=O)([O-])[O-])CC[C@@]1(O)[C@H](C)CC[C@H]2C(C)(C)CCC[C@@]21C

The same reaction in each source database:
- KEGG: Peregrinol diphosphate <=> (13R)-9,13-Epoxylabd-14-ene + Diphosphate
- Rhea: peregrinol diphosphate = (13R)-9,13-epoxylabd-14-ene + diphosphate

Names: peregrinol-diphosphate diphosphate-lyase [(13R)-9,13-epoxylabd-14-ene-forming]; 9,13-epoxylabda-14-ene synthase
EC numbers: 4.2.3.189 (9,13-epoxylabda-14-ene synthase)
Source identifiers: KEGG R11856, Rhea 54512
MetaNetX MNXR198792
